Relations of Homo sapiens LINC00863 in Comparative Toxicogenomics Database, through Pathway Commons

LINC00863 is affected by 17beta-estradiol [PMID 31614463]; N,N-diethyl-m-toluamide [PMID 28991164]; aristolochic acid A [PMID 33212167]; fipronil [PMID 28991164]; valproic acid [PMID 29154799].